UMP biosynthesis via de novo pathway in Streptococcus pneumoniae (strain Taiwan19F-14)

Class: Pyrimidine metabolism

Sub-pathway: (S)-dihydroorotate from bicarbonate
Step 1 of 3: Carbamoyl phosphate synthase large chain, gene carB (SPT_0952), UniProt C1CR31, EC 6.3.4.16, 6.3.5.5
  hydrogencarbonate + L-glutamine + 2 ATP + H2O = carbamoyl phosphate + L-glutamate + 2 ADP + phosphate + 2 H(+) [RHEA:18633]
  hydrogencarbonate + NH4(+) + 2 ATP = carbamoyl phosphate + 2 ADP + phosphate + 2 H(+) [RHEA:18029]
  Cofactors: Mg(2+), Mn(2+)
  Function: Large subunit of the glutamine-dependent carbamoyl phosphate synthetase (CPSase). CPSase catalyzes the formation of carbamoyl phosphate from the ammonia moiety of glutamine, carbonate, and phosphate donated by ATP, constituting the first step of 2 biosynthetic pathways, one leading to arginine and/or urea and the other to pyrimidine nucleotides. The large subunit (synthetase) binds the substrates ammonia (free or transferred from glutamine from the small subunit), hydrogencarbonate and ATP and carries out an ATP-coupled ligase reaction, activating hydrogencarbonate by forming carboxy phosphate which reacts with ammonia to form carbamoyl phosphate.
  Evidence for the pathway: by sequence model
Step 2 of 3: Aspartate carbamoyltransferase catalytic subunit, gene pyrB (SPT_0950), UniProt C1CR29, EC 2.1.3.2
  carbamoyl phosphate + L-aspartate = N-carbamoyl-L-aspartate + phosphate + H(+) [RHEA:20013]
  Function: Catalyzes the condensation of carbamoyl phosphate and aspartate to form carbamoyl aspartate and inorganic phosphate, the committed step in the de novo pyrimidine nucleotide biosynthesis pathway.
  Evidence for the pathway: by sequence model

Sub-pathway: UMP from orotate
Step 2 of 2: Orotidine 5'-phosphate decarboxylase, gene pyrF (SPT_0713), UniProt C1CQG7, EC 4.1.1.23
  orotidine 5'-phosphate + H(+) = UMP + CO2 [RHEA:11596]
  Function: Catalyzes the decarboxylation of orotidine 5'-monophosphate (OMP) to uridine 5'-monophosphate (UMP).
  Evidence for the pathway: by sequence model
